Outer membrane protein A (ompA, b0957, UniProt P0A910); also called Outer membrane protein II*

Organism: Escherichia coli K-12 MG1655
Location: Cell outer membrane; Multi-pass membrane protein
General function: Involved in structural molecule activity
Specific function: Required for the action of colicins K and L and for the stabilization of mating aggregates in conjugation. Serves as a receptor for a number of T-even like phages. Also acts as a porin with low permeability that allows slow penetration of small solutes

Metabolites:
Water

Gene Ontology:
Component: cell outer membrane; cell part; integral to membrane; intrinsic to membrane; membrane; membrane part; outer membrane
Function: structural molecule activity

References:
PMID 11276254, PMID 6253901, PMID 9278503, PMID 7001461, PMID 8106193, PMID 16738553, PMID 10368142, PMID 7813480, PMID 10757971, PMID 9298646, PMID 9629924, PMID 6086577, PMID 3902787, PMID 6260961, PMID 8905232, PMID 9808047, PMID 10764596, PMID 16079137, PMID 1370823